Organism: Homo sapiens

Steps in order:

(1) Binding
Equation: TLR4:CD14:MD-2 complex [plasma membrane] + LPS:LBP [extracellular] → LPS:TLR4:CD14:MD-2 complex [plasma membrane]
Where:
  TLR4:CD14:MD-2 complex = complex of MD-2, TLR4, CD14
  MD-2: any of LY96
  TLR4: any of TLR4
  CD14: any of CD14
  LPS:LBP = complex of LBP, LPS
  LBP: any of LBP
  LPS = lipopolysaccharide
  LPS:TLR4:CD14:MD-2 complex = complex of TLR4:CD14:MD-2 complex, LPS:LBP
Evidence (PubMed): 14609719, 12360211
Next: step 4, step 2

(2) Binding
Equation: TLR4 [integral component of plasma membrane] + MyD88 [cytosol] → TLR4:MyD88 [plasma membrane]
Where:
  MyD88: any of MYD88
  TLR4:MyD88 = complex of TLR4, MyD88 dimer
  MyD88 dimer = complex of MyD88, MyD88
Evidence (PubMed): 12217523, 12893815, 12360211, 12620219
Next: step 3

(3) Binding
Equation: IRAK-4 [cytosol] + TLR4:MyD88 [plasma membrane] → TLR4:MyD88:IRAK-4 [plasma membrane]
Where:
  IRAK-4: any of IRAK4
  TLR4:MyD88:IRAK-4 = complex of MyD88 dimer, TLR4, IRAK-4
Evidence (PubMed): 12217523, 12893815, 12620219
Next: step 5

(4) Binding
Equation: TLR4 [integral component of plasma membrane] + Tollip:IRAK-1 [cytosol] → TLR4:Tollip:IRAK-1 [plasma membrane]
Where:
  Tollip:IRAK-1 = complex of Tollip, IRAK-1
  Tollip: any of TOLLIP
  IRAK-1: any of IRAK1
  TLR4:Tollip:IRAK-1 = complex of IRAK-1, Tollip, TLR4
Evidence (PubMed): 12217523, 12893815, 12620219
Next: step 5

(5) Binding
Equation: TLR4:MyD88:IRAK-4 + TLR4:Tollip:IRAK-1 → TLR4:MyD88:IRAK-4:IRAK-1:Tollip
Takes place in: plasma membrane
Where:
  TLR4:MyD88:IRAK-4:IRAK-1:Tollip = complex of IRAK-4, IRAK-1, TLR4, MyD88 dimer, Tollip
Evidence (PubMed): 12217523, 12893815, 12620219
Next: step 6

(6) Phosphorylation
Equation: IRAK-1 → IRAK-1_p {phosphorylated}
Takes place in: extrinsic component of cytoplasmic side of plasma membrane
Catalysed by: IRAK-4
Where:
  IRAK-1_p: any of IRAK1
Evidence (PubMed): 12217523, 12893815, 12620219
Next: step 7

(7) Binding
Equation: TLR4:MyD88:IRAK-4:IRAK-1_p:Tollip [plasma membrane] + TRAF6 [cytosol] → TLR4:MyD88:IRAK-4:IRAK-1_p:Tollip:TRAF6 [plasma membrane]
Where:
  TLR4:MyD88:IRAK-4:IRAK-1_p:Tollip = complex of IRAK-4, Tollip, TLR4, MyD88 dimer, IRAK-1_p {phosphorylated}
  TRAF6: any of TRAF6
  TLR4:MyD88:IRAK-4:IRAK-1_p:Tollip:TRAF6 = complex of IRAK-4, Tollip, TRAF6, TLR4, IRAK-1_p {phosphorylated}, MyD88 dimer
Evidence (PubMed): 12893815, 14665666, 12242293, 12620219
Next: step 8

(8) Dissociation
Equation: TLR4:MyD88:IRAK-4:IRAK-1_p:Tollip:TRAF6 [plasma membrane] → TLR4:MyD88:IRAK-4:Tollip [plasma membrane] + TRAF6:IRAK-1_p {form 1} [extrinsic component of cytoplasmic side of plasma membrane]
Where:
  TLR4:MyD88:IRAK-4:Tollip = complex of MyD88 dimer, Tollip, IRAK-4, TLR4
  TRAF6:IRAK-1_p {form 1} = complex of TRAF6, IRAK-1_p {phosphorylated}
Evidence (PubMed): 12893815, 14665666, 12242293, 12620219
Next: step 9

(9) Binding
Equation: TRAF6:IRAK-1_p {form 1} + TAK1:TAB1:TAB2 complex → TRAF6:IRAK-1_p:TAK1:TAB1:TAB2 complex {form 1}
Takes place in: extrinsic component of cytoplasmic side of plasma membrane
Where:
  TAK1:TAB1:TAB2 complex = complex of TAK1, TAB2, TAB1
  TAK1: family of Homo sapiens MAP3K7; Caenorhabditis elegans mom-4
  TAB2: any of TAB2
  TAB1: any of TAB1
  TRAF6:IRAK-1_p:TAK1:TAB1:TAB2 complex {form 1} = complex of TAB2, TRAF6, TAK1, IRAK-1_p {phosphorylated}, TAB1
Evidence (PubMed): 12242293, 12620219, 12893815
Next: step 10

(10) Phosphorylation
Equation: TAK1 + TAB2 → TAB2_p {phosphorylated} + TAK1_p {phosphorylated}
Takes place in: extrinsic component of cytoplasmic side of plasma membrane
Where:
  TAB2_p: any of TAB2
  TAK1_p: family of Homo sapiens MAP3K7; Caenorhabditis elegans mom-4
Evidence (PubMed): 12242293, 12893815, 12620219
Next: step 11

(11) Dissociation
Equation: TRAF6:IRAK-1_p:TAK1:TAB1:TAB2 complex {form 2} → TRAF6:TAK1:TAB1:TAB2 complex + IRAK-1_p {phosphorylated}
Takes place in: extrinsic component of cytoplasmic side of plasma membrane
Where:
  TRAF6:IRAK-1_p:TAK1:TAB1:TAB2 complex {form 2} = complex of TAB2_p {phosphorylated}, IRAK-1_p {phosphorylated}, TAB1, TAK1_p {phosphorylated}, TRAF6
  TRAF6:TAK1:TAB1:TAB2 complex = complex of TRAF6, TAB1, TAK1_p {phosphorylated}, TAB2_p {phosphorylated}
Evidence (PubMed): 12893815, 12242293, 12620219
Next: step 16, step 12

(12) Translocation
Equation: TRAF6:TAK1:TAB1:TAB2 complex [extrinsic component of cytoplasmic side of plasma membrane] → TRAF6:TAK1:TAB1:TAB2 complex [cytosol]
Evidence (PubMed): 12242293, 12893815, 12620219
Next: step 13

(13) Binding
Equation: E2 Ubiquitin ligase (Ubc13:Uev1A) + TRAF6:TAK1:TAB1:TAB2 complex → TRAF6:TAK1:TAB1:TAB2 :E2 Ubiquitin ligase (Ubc13:Uev1A) {form 2}
Takes place in: cytosol
Where:
  E2 Ubiquitin ligase (Ubc13:Uev1A) = complex of Ubc13, Uev1A
  Ubc13: any of UBE2N
  Uev1A: any of UBE2V1
  TRAF6:TAK1:TAB1:TAB2 :E2 Ubiquitin ligase (Ubc13:Uev1A) {form 2} = complex of TAB2_p {phosphorylated}, TAK1_p {phosphorylated}, TAB1, TRAF6:E2 Ubiquitin ligase (Ubc13:Uev1A) {form 2}
  TRAF6:E2 Ubiquitin ligase (Ubc13:Uev1A) {form 2} = complex of Uev1A, Ubc13, TRAF6
Evidence (PubMed): 12217523, 12620219, 12893815
Next: step 14

(14) Ubiquitination reaction
Equation: TRAF6 → TRAF6_Ub {ubiquitinated}
Takes place in: cytosol
Catalysed by: TRAF6:E2 Ubiquitin ligase (Ubc13:Uev1A) {form 2}
Where:
  TRAF6_Ub: any of TRAF6
Evidence (PubMed): 11460167, 12217523, 12893815, 12620219
Next: step 15

(15) Molecular interaction
Equation: TAK1_p {phosphorylated} + TAK1_p {phosphorylated} → TAK1_p_act {phosphorylated} + TAK1_p_act {phosphorylated}
Takes place in: cytosol
Regulated by: TRAF6_Ub {ubiquitinated}
Where:
  TAK1_p_act: family of Homo sapiens MAP3K7; Caenorhabditis elegans mom-4
Evidence (PubMed): 12217523, 11460167, 12620219, 12893815

(16) Ubiquitination reaction
Equation: IRAK-1_p {phosphorylated} → IRAK-1_p_ub {ubiquitinated, phosphorylated}
Takes place in: extrinsic component of cytoplasmic side of plasma membrane
Where:
  IRAK-1_p_ub: any of IRAK1
Evidence (PubMed): 10373513, 12893815, 12620219
Next: step 17

(17) Proteasome degradation
Equation: IRAK-1_p_ub {ubiquitinated, phosphorylated} → (degraded)
Takes place in: extrinsic component of cytoplasmic side of plasma membrane
Catalysed by: 26S proteasome
Evidence (PubMed): 12893815, 9261174, 12620219

Genes (sub-pathways included) (29): ATF2, CD14, IGS_0000001, IGS_0000037, IMR_0100839, IRAK1, IRAK4, LBP, LY96, MAP2K1, MAP2K2, MAP2K3, MAP2K4, MAP2K5, MAP2K6, MAP2K7, MAP3K7, MAPK11, MAPK12, MAPK13, MAPK14, MYD88, TAB1, TAB2, TLR4, TOLLIP, TRAF6, UBE2N, UBE2V1
Caenorhabditis elegans genes: mom-4

Name of the pathway: Toll-like receptor signaling pathway (p38 cascade) ( Toll-like receptor signaling pathway (p38 cascade) )
INOH (Pathway Commons 12) P198

Sub-pathways:
- p38 cascade ( Toll-like receptor signaling pathway (p38 cascade) )
- regulation of target gene expression by AP-1 ( Toll-like receptor signaling pathway (p38 cascade) )
- p38 cascade ( Toll-like receptor signaling pathway (p38 cascade) )

Evidence (PubMed): 12217523, 12893815, 14665666, 12620219